# chorismate mutase
KEGG ortholog K04516
Symbol: AROA1, aroA
EC: 5.4.99.5

Reactions catalysed:
* Chorismate <=> Prephenate (R01715)

Pathways:
* Phenylalanine, tyrosine and tryptophan biosynthesis (map00400)
* Metabolic pathways (map01100)
* Biosynthesis of secondary metabolites (map01110)
* Biosynthesis of amino acids (map01230)

Modules:
* Phenylalanine biosynthesis, chorismate => phenylpyruvate => phenylalanine (M00024)
* Tyrosine biosynthesis, chorismate => HPP => tyrosine (M00025)

Functional classification:
* Enzymes > 5. Isomerases > 5.4  Intramolecular transferases > 5.4.99  Transferring other groups > 5.4.99.5  chorismate mutase

Cross-references:
* COG: COG1605
* GO: 0004106
